propane-1,3-diamine + pyruvate = 3-aminopropanal + L-alanine
Rhea reaction RHEA:75403

Left side:
- propane-1,3-diamine [trimethylenediaminium]: CHEBI:57484; formula C3H12N2, charge 2; SMILES [NH3+]CCC[NH3+]
- pyruvate: CHEBI:15361; formula C3H3O3, charge -1; SMILES CC(=O)C(=O)[O-]
Right side:
- 3-aminopropanal [3-ammoniopropanal]: CHEBI:58374; formula C3H8NO, charge 1; SMILES [NH3+]CCC=O
- L-alanine [L-alanine zwitterion]: CHEBI:57972; formula C3H7NO2, charge 0; SMILES C[C@H]([NH3+])C(=O)[O-]
Reaction SMILES (left to right): [NH3+]CCC[NH3+].CC(=O)C(=O)[O-]>>[H]C(=O)CC[NH3+].C[C@H]([NH3+])C(=O)[O-]
Status: approved, chemically balanced.

Literature: PMID:9348081
